Endothelins (part 1 of 2)
Source: NCI Pathway Interaction Database, through Pathway Commons. Organism: Homo sapiens.
The pairs below are inferred automatically from reactions and complexes. Any citations are for those, not for the pair itself.

Binary relations derived from the pathway's reactions:
- Ca ++ affects BCAR1, CRK [PMID 12719447]; MAPK1, MAPK3 [PMID 1330321, 7898932, 7992057, 8223433, 8226933, 8248196 and 72 more]; PLA2G4A [PMID 8764613, 12922939]; PTK2B [PMID 12719447, 16199135, 16236484, 16452634]; SLC9A3 [PMID 8617878, 10893221]; SRC [PMID 12719447, 15556934, 16128743, 16170364, 17553930].
- GTP affects ADCY1, ADCY2, ADCY3, ADCY4, ADCY5, ADCY6, ADCY7, ADCY8, ADCY9 [PMID 1319997, 10578131]; MAPK14 [PMID 7592586, 7693711, 7839144, 7914033, 7997261, 8622669 and 35 more]; MAPK1, MAPK3 [PMID 1330321, 7898932, 7992057, 8223433, 8226933, 8248196 and 68 more]; MAPK8 [PMID 7600581, 7600582, 7652575, 8805275, 8878481, 8910292 and 43 more]; RAF1 [PMID 1386920, 1639773, 1708096, 1990291, 1996324, 7758431 and 48 more].
- potassium atom affects PLA2G4A [PMID 8764613, 12922939].
- sphingosine 1-phosphate affects MAPK14 [PMID 7592586, 7693711, 7839144, 7914033, 7997261, 8622669 and 17 more]; MAPK1, MAPK3 [PMID 1330321, 7898932, 7992057, 8223433, 8226933, 8248196 and 71 more]; MAPK8 [PMID 7600581, 7600582, 7652575, 8805275, 8910292, 9108083 and 18 more]; RAC1 [PMID 7627555, 9808620, 9854026, 9860979, 10640397, 10727406 and 50 more].
- AKT1 changes the state of RAC1 [PMID 7627555, 9808620, 9860979, 10617634, 10727406, 11257116 and 45 more].
- BCAR1 changes the state of RAC1 [PMID 7479768, 7627555, 7721814, 7753201, 7980444, 8276860 and 203 more].
- Each of BCL6, BCR changes the state of ARFGAP1 [PMID 1319997, 2558572, 3144974, 8474027, 9388229, 15143197 and 2 more]; CALM1, CALM2, CALM3 [PMID 1319997, 2558572, 3144974, 8474027, 12429574, 15143197 and 4 more]; CHN2 [PMID 1319997, 2558572, 3144974, 8474027, 15143197, 16452634 and 2 more]; HRAS [PMID 1319997, 1379346, 2558572, 3144974, 7637786, 7684828 and 32 more]; KRAS [PMID 1319997, 2558572, 3144974, 8474027, 10918068, 12782630 and 4 more]; NFATC2 [PMID 1319997, 2558572, 3144974, 8474027, 15117942, 15143197 and 2 more]; NRAS [PMID 1319997, 1379346, 2558572, 3144974, 8474027, 9228027 and 12 more]; PRKCA [PMID 1319997, 2558572, 3144974, 8319594, 8474027, 8486706 and 10 more]; PRKCB, PRKCG [PMID 1319997, 2558572, 3144974, 8319594, 8474027, 9296496 and 4 more]; PRKCD [PMID 1319997, 2558572, 3144974, 7935392, 8319594, 8474027 and 8 more]; PRKCE [PMID 1319997, 2558572, 3144974, 7737351, 8319594, 8474027 and 8 more]; PRKCH [PMID 1319997, 2558572, 3144974, 8319594, 8474027, 15143197 and 2 more]; PRKCQ [PMID 1319997, 2558572, 3144974, 3919143, 8319594, 8474027 and 8 more]; PRRT2 [PMID 1319997, 2558572, 3144974, 8474027, 10342794, 11532940 and 3 more]; RASGRP1 [PMID 1319997, 2558572, 3144974, 8474027, 9819387, 15143197 and 3 more]; RASGRP2 [PMID 1319997, 2558572, 3144974, 8474027, 10918068, 14702343 and 3 more]; RRAS [PMID 1319997, 2558572, 3144974, 8474027, 9228027, 10777492 and 10 more]; TRPC3 [PMID 1319997, 2558572, 3144974, 8474027, 10677043, 15143197 and 2 more].
- BLNK changes the state of ARFGAP1 [PMID 1319997, 1708307, 2558572, 3144974, 8125934, 8316840 and 21 more]; CALM1, CALM2, CALM3 [PMID 1319997, 1708307, 2558572, 3144974, 8125934, 8316840 and 23 more]; CHN2 [PMID 1319997, 1708307, 2558572, 3144974, 8125934, 8316840 and 21 more]; HRAS [PMID 1319997, 1379346, 1708307, 2558572, 3144974, 7637786 and 51 more]; KRAS [PMID 1319997, 1708307, 2558572, 3144974, 8125934, 8316840 and 23 more]; NFATC2 [PMID 1319997, 1708307, 2558572, 3144974, 8125934, 8316840 and 21 more]; NRAS [PMID 1319997, 1379346, 1708307, 2558572, 3144974, 8125934 and 31 more]; PRKCA [PMID 1319997, 1374290, 1376928, 1599430, 1705565, 1708307 and 48 more]; PRKCB [PMID 1319997, 1374290, 1376928, 1599430, 1705565, 1708307 and 39 more]; PRKCD [PMID 1319997, 1374290, 1376928, 1599430, 1705565, 1708307 and 38 more]; PRKCE [PMID 1319997, 1374290, 1376928, 1599430, 1705565, 1708307 and 38 more]; PRKCG [PMID 1319997, 1374290, 1376928, 1599430, 1705565, 1708307 and 35 more]; PRKCH [PMID 1319997, 1374290, 1376928, 1599430, 1705565, 1708307 and 32 more]; PRKCQ [PMID 1319997, 1374290, 1376928, 1599430, 1705565, 1708307 and 38 more]; PRRT2 [PMID 1319997, 1708307, 2558572, 3144974, 8125934, 8316840 and 22 more]; RASGRP1 [PMID 1319997, 1374290, 1376928, 1599430, 1705565, 1708307 and 40 more]; RASGRP2 [PMID 1319997, 1374290, 1376928, 1599430, 1705565, 1708307 and 34 more]; RRAS [PMID 1319997, 1708307, 2558572, 3144974, 8125934, 8316840 and 29 more]; TRPC3 [PMID 1319997, 1374290, 1376928, 1599430, 1705565, 1708307 and 36 more].
- BTK changes the state of ARFGAP1 [PMID 1319997, 1708307, 2558572, 3144974, 8125934, 8316840 and 21 more]; CALM1, CALM2, CALM3 [PMID 1319997, 1708307, 2558572, 3144974, 8125934, 8316840 and 23 more]; CHN2 [PMID 1319997, 1708307, 2558572, 3144974, 8125934, 8316840 and 21 more]; HRAS [PMID 1319997, 1379346, 1708307, 2558572, 3144974, 7637786 and 51 more]; KRAS [PMID 1319997, 1708307, 2558572, 3144974, 8125934, 8316840 and 23 more]; NFATC2 [PMID 1319997, 1708307, 2558572, 3144974, 8125934, 8316840 and 21 more]; NRAS [PMID 1319997, 1379346, 1708307, 2558572, 3144974, 8125934 and 31 more]; PRKCA [PMID 1319997, 1374290, 1376928, 1599430, 1705565, 1708307 and 54 more]; PRKCB [PMID 1319997, 1374290, 1376928, 1599430, 1705565, 1708307 and 45 more]; PRKCD [PMID 1319997, 1374290, 1376928, 1599430, 1705565, 1708307 and 54 more]; PRKCE [PMID 1319997, 1374290, 1376928, 1599430, 1705565, 1708307 and 45 more]; PRKCG [PMID 1319997, 1374290, 1376928, 1599430, 1705565, 1708307 and 35 more]; PRKCH [PMID 1319997, 1374290, 1376928, 1599430, 1705565, 1708307 and 32 more]; PRKCQ [PMID 1319997, 1374290, 1376928, 1599430, 1705565, 1708307 and 47 more]; PRRT2 [PMID 1319997, 1708307, 2558572, 3144974, 8125934, 8316840 and 22 more]; RASGRP1 [PMID 1319997, 1374290, 1376928, 1599430, 1705565, 1708307 and 48 more]; RASGRP2 [PMID 1319997, 1374290, 1376928, 1599430, 1705565, 1708307 and 42 more]; RRAS [PMID 1319997, 1708307, 2558572, 3144974, 8125934, 8316840 and 29 more]; TRPC3 [PMID 1319997, 1374290, 1376928, 1599430, 1705565, 1708307 and 43 more].
- Each of CD79A, CD79B changes the state of ARFGAP1 [PMID 1319997, 2558572, 3144974, 8474027, 9388229, 15143197 and 2 more]; CALM1, CALM2, CALM3 [PMID 1319997, 2558572, 3144974, 8474027, 12429574, 15143197 and 4 more]; CHN2 [PMID 1319997, 2558572, 3144974, 8474027, 15143197, 16452634 and 2 more]; HRAS [PMID 1319997, 1379346, 2558572, 3144974, 7637786, 7684828 and 32 more]; KRAS [PMID 1319997, 2558572, 3144974, 8474027, 10918068, 12782630 and 4 more]; NFATC2 [PMID 1319997, 2558572, 3144974, 8474027, 15117942, 15143197 and 2 more]; NRAS [PMID 1319997, 1379346, 2558572, 3144974, 8474027, 9228027 and 12 more]; PRKCA [PMID 1319997, 1374290, 1376928, 1599430, 1705565, 2011584 and 29 more]; PRKCB [PMID 1319997, 1374290, 1376928, 1599430, 1705565, 2011584 and 20 more]; PRKCD [PMID 1319997, 1374290, 1376928, 1599430, 1705565, 2011584 and 19 more]; PRKCE [PMID 1319997, 1374290, 1376928, 1599430, 1705565, 2011584 and 19 more]; PRKCG [PMID 1319997, 1374290, 1376928, 1599430, 1705565, 2011584 and 16 more]; PRKCH [PMID 1319997, 1374290, 1376928, 1599430, 1705565, 2011584 and 13 more]; PRKCQ [PMID 1319997, 1374290, 1376928, 1599430, 1705565, 2011584 and 19 more]; PRRT2 [PMID 1319997, 2558572, 3144974, 8474027, 10342794, 11532940 and 3 more]; RASGRP1 [PMID 1319997, 1374290, 1376928, 1599430, 1705565, 2011584 and 21 more]; RASGRP2 [PMID 1319997, 1374290, 1376928, 1599430, 1705565, 2011584 and 15 more]; RRAS [PMID 1319997, 2558572, 3144974, 8474027, 9228027, 10777492 and 10 more]; TRPC3 [PMID 1319997, 1374290, 1376928, 1599430, 1705565, 2011584 and 17 more].
- CRK changes the state of RAC1 [PMID 7479768, 7627555, 7721814, 7753201, 8643598, 8810315 and 157 more].
- EDN1 changes the state of ADCY1, ADCY2, ADCY3, ADCY4, ADCY5, ADCY6, ADCY7, ADCY8, ADCY9 [PMID 1319997, 10578131]; ARFGAP1 [PMID 1319997, 2558572, 3144974, 8474027, 9388229, 15143197 and 2 more]; CALM1 [PMID 1319997, 2558572, 3144974, 8474027, 12429574, 15143197 and 7 more]; CALM2, CALM3 [PMID 1319997, 2558572, 3144974, 8474027, 12429574, 15143197 and 4 more]; CDC42, RHOA [PMID 10364236, 10766830, 12446789, 12730217, 17533154]; CHN2 [PMID 1319997, 2558572, 3144974, 8474027, 15143197, 16452634 and 2 more]; HRAS [PMID 1319997, 1379346, 2558572, 3144974, 7637786, 7684828 and 32 more]; KRAS [PMID 1319997, 2558572, 3144974, 8474027, 10918068, 12782630 and 4 more]; NFATC2 [PMID 1319997, 2558572, 3144974, 8474027, 15117942, 15143197 and 2 more]; NRAS [PMID 1319997, 1379346, 2558572, 3144974, 8474027, 9228027 and 12 more]; PRKCA [PMID 1319997, 2558572, 3144974, 8319594, 8474027, 8486706 and 10 more]; PRKCB, PRKCG [PMID 1319997, 2558572, 3144974, 8319594, 8474027, 9296496 and 4 more]; PRKCD [PMID 1319997, 2558572, 3144974, 7935392, 8319594, 8474027 and 8 more]; PRKCE [PMID 1319997, 2558572, 3144974, 7737351, 8319594, 8474027 and 8 more]; PRKCH [PMID 1319997, 2558572, 3144974, 8319594, 8474027, 15143197 and 2 more]; PRKCQ [PMID 1319997, 2558572, 3144974, 3919143, 8319594, 8474027 and 8 more]; PRRT2 [PMID 1319997, 2558572, 3144974, 8474027, 10342794, 11532940 and 3 more]; RAC1 [PMID 7627555, 9808620, 9860979, 10364236, 10727406, 10766830 and 44 more]; RASGRP1 [PMID 1319997, 2558572, 3144974, 8474027, 9819387, 15143197 and 3 more]; RASGRP2 [PMID 1319997, 2558572, 3144974, 8474027, 10918068, 14702343 and 3 more]; RRAS [PMID 1319997, 2558572, 3144974, 8474027, 9228027, 10777492 and 10 more]; SLC9A1 [PMID 9707430, 12397581]; SLC9A3 [PMID 8617878, 10893221]; TRPC3 [PMID 1319997, 2558572, 3144974, 8474027, 10677043, 15143197 and 2 more].
- EDNRA changes the state of ADCY1, ADCY2, ADCY3, ADCY4, ADCY5, ADCY6, ADCY7, ADCY8, ADCY9 [PMID 1319997, 10578131]; ARFGAP1 [PMID 1319997, 2558572, 3144974, 8474027, 9388229, 15143197 and 2 more]; CALM1, CALM2, CALM3 [PMID 1319997, 2558572, 3144974, 8474027, 12429574, 15143197 and 4 more]; CDC42, RHOA [PMID 10364236, 10766830, 12446789, 12730217, 17533154]; CHN2 [PMID 1319997, 2558572, 3144974, 8474027, 15143197, 16452634 and 2 more]; HRAS [PMID 1319997, 1379346, 2558572, 3144974, 7637786, 7684828 and 32 more]; KRAS [PMID 1319997, 2558572, 3144974, 8474027, 10918068, 12782630 and 4 more]; NFATC2 [PMID 1319997, 2558572, 3144974, 8474027, 15117942, 15143197 and 2 more]; NRAS [PMID 1319997, 1379346, 2558572, 3144974, 8474027, 9228027 and 12 more]; PRKCA [PMID 1319997, 2558572, 3144974, 8319594, 8474027, 8486706 and 10 more]; PRKCB, PRKCG [PMID 1319997, 2558572, 3144974, 8319594, 8474027, 9296496 and 4 more]; PRKCD [PMID 1319997, 2558572, 3144974, 7935392, 8319594, 8474027 and 8 more]; PRKCE [PMID 1319997, 2558572, 3144974, 7737351, 8319594, 8474027 and 8 more]; PRKCH [PMID 1319997, 2558572, 3144974, 8319594, 8474027, 15143197 and 2 more]; PRKCQ [PMID 1319997, 2558572, 3144974, 3919143, 8319594, 8474027 and 8 more]; PRRT2 [PMID 1319997, 2558572, 3144974, 8474027, 10342794, 11532940 and 3 more]; RAC1 [PMID 7627555, 9808620, 9860979, 10364236, 10727406, 10766830 and 44 more]; RASGRP1 [PMID 1319997, 2558572, 3144974, 8474027, 9819387, 15143197 and 3 more]; RASGRP2 [PMID 1319997, 2558572, 3144974, 8474027, 10918068, 14702343 and 3 more]; RRAS [PMID 1319997, 2558572, 3144974, 8474027, 9228027, 10777492 and 10 more]; SLC9A1 [PMID 9707430, 12397581]; TRPC3 [PMID 1319997, 2558572, 3144974, 8474027, 10677043, 15143197 and 2 more].
- EDNRB changes the state of ARFGAP1 [PMID 1319997, 2558572, 3144974, 8474027, 9388229, 15143197 and 2 more]; CALM1, CALM2, CALM3 [PMID 1319997, 2558572, 3144974, 8474027, 12429574, 15143197 and 4 more]; CHN2 [PMID 1319997, 2558572, 3144974, 8474027, 15143197, 16452634 and 2 more]; HRAS [PMID 1319997, 1379346, 2558572, 3144974, 7637786, 7684828 and 32 more]; KRAS [PMID 1319997, 2558572, 3144974, 8474027, 10918068, 12782630 and 4 more]; NFATC2 [PMID 1319997, 2558572, 3144974, 8474027, 15117942, 15143197 and 2 more]; NRAS [PMID 1319997, 1379346, 2558572, 3144974, 8474027, 9228027 and 12 more]; PRKCA [PMID 1319997, 2558572, 3144974, 8319594, 8474027, 8486706 and 10 more]; PRKCB, PRKCG [PMID 1319997, 2558572, 3144974, 8319594, 8474027, 9296496 and 4 more]; PRKCD [PMID 1319997, 2558572, 3144974, 7935392, 8319594, 8474027 and 8 more]; PRKCE [PMID 1319997, 2558572, 3144974, 7737351, 8319594, 8474027 and 8 more]; PRKCH [PMID 1319997, 2558572, 3144974, 8319594, 8474027, 15143197 and 2 more]; PRKCQ [PMID 1319997, 2558572, 3144974, 3919143, 8319594, 8474027 and 8 more]; PRRT2 [PMID 1319997, 2558572, 3144974, 8474027, 10342794, 11532940 and 3 more]; RASGRP1 [PMID 1319997, 2558572, 3144974, 8474027, 9819387, 15143197 and 3 more]; RASGRP2 [PMID 1319997, 2558572, 3144974, 8474027, 10918068, 14702343 and 3 more]; RRAS [PMID 1319997, 2558572, 3144974, 8474027, 9228027, 10777492 and 10 more]; SLC9A3 [PMID 8617878, 10893221]; TRPC3 [PMID 1319997, 2558572, 3144974, 8474027, 10677043, 15143197 and 2 more].
- Each of GNA11, GNA14, GNA15, GNAQ changes the state of ARFGAP1 [PMID 1319997, 2558572, 3144974, 8474027, 9388229, 15143197 and 2 more]; CALM1, CALM2, CALM3 [PMID 1319997, 2558572, 3144974, 8474027, 12429574, 15143197 and 4 more]; CHN2 [PMID 1319997, 2558572, 3144974, 8474027, 15143197, 16452634 and 2 more]; HRAS [PMID 1319997, 1379346, 2558572, 3144974, 7637786, 7684828 and 32 more]; KRAS [PMID 1319997, 2558572, 3144974, 8474027, 10918068, 12782630 and 4 more]; NFATC2 [PMID 1319997, 2558572, 3144974, 8474027, 15117942, 15143197 and 2 more]; NRAS [PMID 1319997, 1379346, 2558572, 3144974, 8474027, 9228027 and 12 more]; PRKCA [PMID 1319997, 1333955, 1644792, 2550068, 2558572, 2841328 and 42 more]; PRKCB [PMID 1319997, 1333955, 1644792, 2550068, 2558572, 2841328 and 34 more]; PRKCD [PMID 1319997, 1333955, 1644792, 2550068, 2558572, 2841328 and 43 more]; PRKCE [PMID 1319997, 1333955, 1644792, 2550068, 2558572, 2841328 and 34 more]; PRKCG [PMID 1319997, 1333955, 1644792, 2550068, 2558572, 2841328 and 25 more]; PRKCH [PMID 1319997, 1333955, 1644792, 2550068, 2558572, 2841328 and 22 more]; PRKCQ [PMID 1319997, 1333955, 1644792, 2550068, 2558572, 2841328 and 36 more]; PRRT2 [PMID 1319997, 2558572, 3144974, 8474027, 10342794, 11532940 and 3 more]; RASGRP1 [PMID 1319997, 1333955, 1644792, 2550068, 2558572, 2841328 and 37 more]; RASGRP2 [PMID 1319997, 1333955, 1644792, 2550068, 2558572, 2841328 and 31 more]; RRAS [PMID 1319997, 2558572, 3144974, 8474027, 9228027, 10777492 and 10 more]; TRPC3 [PMID 1319997, 1333955, 1644792, 2550068, 2558572, 2841328 and 32 more].
- GNA12 changes the state of CDC42, RAC1 [PMID 10364236, 10766830, 12446789, 12730217, 17533154]; RHOA [PMID 9854026, 10364236, 10766830, 11094076, 12446789, 12588974 and 5 more].
- Each of GNAI1, GNAI2, GNAI3, GNAO1, GNAZ, TRPC3 changes the state of MAPK1, MAPK3 [PMID 1330321, 1883394, 7898932, 7992057, 8125934, 8223433 and 84 more].
- Each of GNAL, GNAS changes the state of ADCY1, ADCY2, ADCY3, ADCY4, ADCY5, ADCY6, ADCY7, ADCY8, ADCY9 [PMID 1319997, 10578131].
- HRAS changes the state of RAC1 [PMID 1652056, 7627555, 7982920, 8052307, 9029085, 9307042 and 67 more]; RAF1 [PMID 1386920, 1639773, 1708096, 1990291, 1996324, 7758431 and 49 more].
- INPP5D changes the state of ARFGAP1 [PMID 1319997, 2558572, 3144974, 8474027, 9388229, 15143197 and 2 more]; CALM1, CALM2, CALM3 [PMID 1319997, 2558572, 3144974, 8474027, 12429574, 15143197 and 4 more]; CHN2 [PMID 1319997, 2558572, 3144974, 8474027, 15143197, 16452634 and 2 more]; HRAS [PMID 1319997, 1379346, 2558572, 3144974, 7637786, 7684828 and 47 more]; KRAS [PMID 1319997, 2558572, 3144974, 8474027, 10918068, 12782630 and 4 more]; NFATC2 [PMID 1319997, 2558572, 3144974, 8474027, 15117942, 15143197 and 2 more]; NRAS [PMID 1319997, 1379346, 2558572, 3144974, 8474027, 9228027 and 12 more]; PRKCA [PMID 1319997, 1334462, 2196173, 2558572, 3144974, 8319594 and 14 more]; PRKCB [PMID 1319997, 1334462, 2196173, 2558572, 3144974, 8319594 and 8 more]; PRKCD [PMID 1319997, 1334462, 2196173, 2558572, 3144974, 7499357 and 22 more]; PRKCE [PMID 1319997, 1334462, 2196173, 2558572, 3144974, 7737351 and 13 more]; PRKCG [PMID 1319997, 2558572, 3144974, 8319594, 8474027, 9296496 and 4 more]; PRKCH [PMID 1319997, 2558572, 3144974, 8319594, 8474027, 15143197 and 2 more]; PRKCQ [PMID 1319997, 1334462, 2196173, 2558572, 3144974, 3919143 and 15 more]; PRRT2 [PMID 1319997, 2558572, 3144974, 8474027, 10342794, 11532940 and 3 more]; RASGRP1 [PMID 1319997, 1334462, 2196173, 2558572, 3144974, 8474027 and 9 more]; RASGRP2 [PMID 1319997, 1334462, 2196173, 2558572, 3144974, 8474027 and 9 more]; RRAS [PMID 1319997, 2558572, 3144974, 8474027, 9228027, 10777492 and 10 more]; TRPC3 [PMID 1319997, 1334462, 2196173, 2558572, 3144974, 8474027 and 7 more].
- JAK2 changes the state of MAPK1 [PMID 1330321, 1883394, 7651428, 7898932, 7992057, 8125934 and 918 more]; MAPK3 [PMID 1330321, 1835084, 1883394, 7535768, 7651428, 7687743 and 1053 more].
- Each of KRAS, NRAS changes the state of RAC1 [PMID 1652056, 7627555, 7982920, 8052307, 9029085, 9307042 and 67 more].
- LYN changes the state of ARFGAP1 [PMID 1319997, 1708307, 2558572, 3144974, 8125934, 8316840 and 21 more]; CALM1, CALM2, CALM3 [PMID 1319997, 1708307, 2558572, 3144974, 8125934, 8316840 and 23 more]; CHN2 [PMID 1319997, 1708307, 2558572, 3144974, 8125934, 8316840 and 21 more]; HRAS [PMID 1319997, 1371879, 1377053, 1379346, 1569084, 1708307 and 150 more]; KRAS [PMID 1319997, 1371879, 1377053, 1569084, 1708307, 1721591 and 130 more]; NFATC2 [PMID 1319997, 1708307, 2558572, 3144974, 8125934, 8316840 and 21 more]; NRAS [PMID 1319997, 1371879, 1377053, 1379346, 1569084, 1708307 and 134 more]; PRKCA [PMID 1319997, 1334462, 1708307, 2196173, 2558572, 3144974 and 38 more]; PRKCB [PMID 1319997, 1334462, 1708307, 2196173, 2558572, 3144974 and 32 more]; PRKCD [PMID 1319997, 1334462, 1708307, 2196173, 2558572, 3144974 and 47 more]; PRKCE [PMID 1319997, 1334462, 1708307, 2196173, 2558572, 3144974 and 37 more]; PRKCG [PMID 1319997, 1708307, 2558572, 3144974, 8125934, 8316840 and 23 more]; PRKCH [PMID 1319997, 1708307, 2558572, 3144974, 8125934, 8316840 and 21 more]; PRKCQ [PMID 1319997, 1334462, 1708307, 2196173, 2558572, 3144974 and 39 more]; PRRT2 [PMID 1319997, 1708307, 2558572, 3144974, 8125934, 8316840 and 22 more]; RASGRP1 [PMID 1319997, 1334462, 1708307, 2196173, 2558572, 3144974 and 33 more]; RASGRP2 [PMID 1319997, 1334462, 1708307, 2196173, 2558572, 3144974 and 33 more]; RRAS [PMID 1319997, 1708307, 2558572, 3144974, 8125934, 8316840 and 29 more]; TRPC3 [PMID 1319997, 1334462, 1708307, 2196173, 2558572, 3144974 and 31 more].

Genes (88): ADCY1, ADCY2, ADCY3, ADCY4, ADCY5, ADCY6, ADCY7, ADCY8, ADCY9, AKT1, ARFGAP1, BCAR1, BCL6, BCR, BLNK, BTK, CALM1, CALM2, CALM3, CD79A, CD79B, CDC42, CHN2, COL1A2, COL3A1, CRK, CYSLTR1, CYSLTR2, EDN1, EDN2, EDN3, EDNRA, EDNRB, FOS, GNA11, GNA12, GNA14, GNA15, GNAI1, GNAI2, GNAI3, GNAL, GNAO1, GNAQ, GNAS, GNAZ, HRAS, INPP5D, JAK2, JUN, KRAS, LYN, MAP2K1, MAP2K2, MAPK1, MAPK14, MAPK3, MAPK8, MMP1, NFATC2, NRAS, PLA2G4A, PLCB1, PLCB2, PLCB3, PLCG1, PLCG2, PRKCA, PRKCB, PRKCD, PRKCE, PRKCG, PRKCH, PRKCQ, PRRT2, PTK2B, RAC1, RAF1, RASGRP1, RASGRP2, RHOA, RRAS, SLC9A1, SLC9A3, SRC, SYK, TRPC3, TRPC6
Small molecules (5): 1D-myo-inositol 1,4,5-trisphosphate; Ca ++; GTP; potassium atom; sphingosine 1-phosphate